Curated chemical-gene interactions, Comparative Toxicogenomics Database
Organism: Rattus norvegicus

Interactions in context:
- the compound inhibits the reaction [BL 11282 promotes the reaction [Glucose results in increased secretion of INS1 protein]] (PMID 17922229)

Compound: N-(-4-(N-(biphenyl-2-ylmethyl)-N-2-methylpropylamino)- 1-(2-(2,4-difluorobenzoyl)benzoyl)pyrrolidin- 2-yl)methyl-3-(4-(2,4-dioxothiazolidin-5-ylidenemethyl) phenyl)acrylamide (MeSH C529994)
